MNXR198778: reaction in the MetaNetX namespace

Reaction: FMNH2 + ethane-1-sulfonate + O2 = FMN + 2 H(+) + sulfite + acetaldehyde + H2O
Mass and charge balanced.

The same reaction in each source database:
- Rhea 29727: ethane-1-sulfonate + FMNH2 + O2 = acetaldehyde + FMN + sulfite + H2O + 2 H(+)
